2-hydroxybutyric acid (Homo sapiens): relations recorded in Recon X
Pathway Commons derived these pairs by rule from the database's reactions. Any PMIDs belong to those reactions, and may not test the pair.

2-hydroxybutyric acid is produced from 2-oxobutanoate [PMID 10108, 21765].
2-hydroxybutyric acid is used to produce 2-oxobutanoate [PMID 10108, 21765].